RHEA:85451: mithramycin DK + NADPH + H(+) = iso-mithramycin + NADP(+)

Left side:
- mithramycin DK: CHEBI:81906; formula C52H74O24, charge 0; SMILES CO[C@H](C(=O)[C@@H](O)C(C)=O)[C@@H]1Cc2cc3cc(O[C@H]4C[C@@H](O[C@H]5C[C@@H](O)[C@H](O)[C@@H](C)O5)[C@H](O)[C@@H](C)O4)c(C)c(O)c3c(O)c2C(=O)[C@H]1O[C@H]1C[C@@H](O[C@H]2C[C@@H](O[C@H]3C[C@](C)(O)[C@H](O)[C@@H](C)O3)[C@@H](O)[C@@H](C)O2)[C@H](O)[C@@H](C)O1
- NADPH [NADPH(4−)]: CHEBI:57783; formula C21H26N7O17P3, charge -4; SMILES NC(=O)C1=CN([C@@H]2O[C@H](COP(=O)([O-])OP(=O)([O-])OC[C@H]3O[C@@H](n4cnc5c(N)ncnc54)[C@H](OP(=O)([O-])[O-])[C@@H]3O)[C@@H](O)[C@H]2O)C=CC1
- H(+) [hydron]: CHEBI:15378; formula H, charge 1; SMILES [H+]
Right side:
- iso-mithramycin: CHEBI:234324; formula C52H76O24, charge 0; SMILES CO[C@H](C(=O)[C@@H](O)[C@@H](C)O)[C@@H]1Cc2cc3cc(O[C@H]4C[C@@H](O[C@H]5C[C@@H](O)[C@H](O)[C@@H](C)O5)[C@H](O)[C@@H](C)O4)c(C)c(O)c3c(O)c2C(=O)[C@@H]1O[C@H]1C[C@@H](O[C@H]2C[C@@H](O[C@H]3C[C@](C)(O)[C@H](O)[C@@H](C)O3)[C@@H](O)[C@@H](C)O2)[C@H](O)[C@@H](C)O1
- NADP(+) [NADP(3−)]: CHEBI:58349; formula C21H25N7O17P3, charge -3; SMILES NC(=O)c1ccc[n+]([C@@H]2O[C@H](COP(=O)([O-])OP(=O)([O-])OC[C@H]3O[C@@H](n4cnc5c(N)ncnc54)[C@H](OP(=O)([O-])[O-])[C@@H]3O)[C@@H](O)[C@H]2O)c1
Reaction SMILES (left to right): [H][C@@]1([C@H](OC)C(=O)[C@@H](O)C(C)=O)CC2=CC3=CC(O[C@H]4C[C@@H](O[C@H]5C[C@@H](O)[C@H](O)[C@@H](C)O5)[C@H](O)[C@@H](C)O4)=C(C)C(O)=C3C(O)=C2C(=O)[C@H]1O[C@H]1C[C@@H](O[C@H]2C[C@@H](O[C@H]3C[C@](C)(O)[C@H](O)[C@@H](C)O3)[C@@H](O)[C@@H](C)O2)[C@H](O)[C@@H](C)O1.NC(=O)C1=CN([C@@H]2O[C@H](COP(=O)([O-])OP(=O)([O-])OC[C@H]3O[C@@H](N4C=NC5=C4N=CN=C5N)[C@H](OP(=O)([O-])[O-])[C@@H]3O)[C@@H](O)[C@H]2O)C=CC1.[H+]>>[H][C@@]1([C@H](OC)C(=O)[C@@H](O)[C@@H](C)O)CC2=C(C(=O)[C@@H]1O[C@H]1C[C@@H](O[C@H]3C[C@@H](O[C@H]4C[C@](C)(O)[C@H](O)[C@@H](C)O4)[C@@H](O)[C@@H](C)O3)[C@H](O)[C@@H](C)O1)/C(O)=C1/C(O)=C(C)C(O[C@H]3C[C@@H](O[C@H]4C[C@@H](O)[C@H](O)[C@@H](C)O4)[C@H](O)[C@@H](C)O3)=C/C1=C/2.NC(=O)C1=CC=C[N+]([C@@H]2O[C@H](COP(=O)([O-])OP(=O)([O-])OC[C@H]3O[C@@H](N4C=NC5=C4N=CN=C5N)[C@H](OP(=O)([O-])[O-])[C@@H]3O)[C@@H](O)[C@H]2O)=C1
Status: approved, chemically balanced.
Gene Ontology function: GO:0102357 mithramycin dehydrogenase (NADPH) activity
Specific form of: a secondary alcohol + NADP(+) = a ketone + NADPH + H(+) (RHEA:19257)

Literature: PMID:31702856
